Formation and composition of PANoptosomes
Emerging Roles of Regulated Cell Death-mediated Inflammation in Pathophysiology of Ocular Diseases. Nader Sheibani, et al. J Ophthalmic Vis Res. 2026;21(NA). PMC13254734, F2

Formation and composition of PANoptosomes. Schematic representation of distinct PANoptosome complexes assembled in response to various pathogenic and inflammatory stimuli. Key inflammasome sensors, including AIM2 (Absent in Melanoma 2), NLRP12 (NOD-like receptor family pyrin domain–containing protein 12), and NLRP3 (NOD-like receptor family pyrin domain-containing protein 3), participate in PANoptosome formation during infections such as influenza A virus (IAV) and herpes simplex virus (HSV). Activation of these complexes coordinates the engagement of multiple cell death pathways, resulting in the cleavage of Gasdermins, including Gasdermin D (GSDMD) and Gasdermin E (GSDME), whose N-terminal fragments (N-GSDMD, N-GSDME) form membrane pores and execute inflammatory cell death. The image was adapted from Jiang et al.[131]

Candidate Homo sapiens genes, from OCR of the figure and alias matching: NLRP3, ZBP1, RIPK1, RIPK3, AIM2, NLRP12, FADD, GSDMD, MLKL
